Possible Homo sapiens genes, matched automatically to the figure's text: RELB, ICAM1, VCAM1

Caption: Aging-related upregulation of NF-κB signaling in VSMC. Inactive NF-κB resides primarily in the cytoplasm as a complex with inhibitory IκB proteins. When the pathway is activated, the IkB protein is degraded and the NF-κB complex enters the nucleus. NF-κB can be activated by proinflammatory cytokines, such as TNF-α that increases with age. TNF signaling via members of the TNF receptor superfamily, such as TNFR1, leads to binding and induction of TRAF and subsequently, to IKK activation, which phosphorylates IkB and in turn, induces processing of the NF-κB family member p100 into p52, and the formation of the RelB and p52 heterodimers. On the other hand, growth factors may enhance IL-1β–induced persistent activation of NF-κB through enhancing ERK phosphorylation. Furthermore, NF-κB could be activated through TLRs bound to a ligand, such as ox-LDL, which is increased in the vascular wall with aging. This recruits adaptor molecules, MyD88 and/or TRIF, and subsequently activates the IKK complex and induces processing of the p65 and p50 heterodimer. Finally, NF-κB can be activated through Ang II ligation with AT1 and AT2 receptors. Ultimately, translocation of NF-κB into the nucleus leads to modulation of gene expression, including those involved in the synthesis of inflammatory chemokines, adhesion molecules, survival signals, and multiple enzymes.
Paper: Age-Related Changes in Redox Signaling and VSMC Function. Muyao Li, et al. Antioxid Redox Signal. 2010 Mar 1;12(5):641-655. PMC2864663, F5
Pathway figure: Aging-related upregulation of NFKB signaling in VSMC
